Reaction: (4S)-(+)-ipsdienol + NADP(+) = decanal + NADPH
Not balanced or not checked.
Compounds:
- (4S)-(+)-ipsdienol (MNXM30303; metacycM:CPD-8834), C10H16O, charge 0, SMILES C=CC(=C)C[C@H](O)C=C(C)C
- NADP(+) (MNXM5; chebi:58349), C21H25N7O17P3, charge -3, SMILES NC(=O)C1=CC=C[N+]([C@@H]2O[C@H](COP(=O)([O-])OP(=O)([O-])OC[C@H]3O[C@@H](N4C=NC5=C4N=CN=C5N)[C@H](OP(=O)([O-])[O-])[C@@H]3O)[C@@H](O)[C@H]2O)=C1
- decanal (MNXM7260; chebi:31457), C10H20O, charge 0, SMILES CCCCCCCCCC=O
- NADPH (MNXM738702; chebi:57783), C21H26N7O17P3, charge -4, SMILES NC(=O)C1=CN([C@@H]2O[C@H](COP(=O)([O-])OP(=O)([O-])OC[C@H]3O[C@@H](N4C=NC5=C4N=CN=C5N)[C@H](OP(=O)([O-])[O-])[C@@H]3O)[C@@H](O)[C@H]2O)C=CC1

The same reaction in each source database:
- ModelSEED: NADP + 5 H+ + (-)-ipsdienol = NADPH + Decanal

Names: alcohol dehydrogenase [NAD(P)+]; ALCOHOL-DEHYDROGENASE-NADP+-RXN.c.metaexp.CPD-8490_CPD-8834_NADP_NADPH; alcohol dehydrogenase [NAD(P)]; alcohol:NAD(P)+ oxidoreductase; aldehyde reductase (NADPH/NADH); retinal reductase; alcohol dehydrogenase [NAD(P)(+)]
EC numbers: 1.1.1.71 (alcohol dehydrogenase [NAD(P)(+)])
Source identifiers: ModelSEED rxn36200
MetaNetX MNXR181526
